Organism: Homo sapiens
EC: 2.3.1.225
Specific function: May be involved in NOS1 regulation and targeting to the synaptic membrane (By similarity).

Reactions:
Palmityl-CoA+protein-cysteine = S-palmitoyl protein + Coenzyme A (experimental data)

Associated metabolites:
Palmityl-CoA; Coenzyme A

Gene Ontology:
Cellular component: integral to membrane
Molecular function: metal ion binding; zinc ion binding; transferase activity, transferring acyl groups

Protein: Probable palmitoyltransferase ZDHHC23 (gene ZDHHC23, UniProt Q8IYP9, HMDBP12023, locus 3q13.31); also called Zinc finger DHHC domain-containing protein 23, DHHC-23